# Procaine hydrochloride
KEGG compound C07894

Properties:
  Formula: C13H20N2O2. HCl
  Exact mass: 272.1292
  Mol weight: 272.77

Classification:
  Animal drugs in Japan > 91  Agents affecting nervous system > 916  Local anesthetics > 9161  Alkamine aminobenzoates and preparations

Comment:
  Same as: D00740

Cross-references:
  CAS: 51-05-8
  PubChem: 10096
  ChEBI: 8431
